Different forms of regulation of ion channels relevant to Ca2+signaling
REGULATION OF CA2+ ENTRY BY INOSITOL LIPIDS IN MAMMALIAN CELLS BY MULTIPLE MECHANISMS. Tamas Balla. Cell Calcium. ;45(6):527-534. PMC2695834, F1

Different forms of regulation of ion channels relevant to Ca2+signaling. (A) In the canonical phosphoinositide signaling pathway, phospholipase C (PLC) activation from cell surface receptors leads to the generation of Ins(1,4,5)P3, which, in turn, releases Ca2+ from the endoplasmic reticulum (ER) Ca2+ stores via Ins(1,4,5)P3 receptor-channels. The decreased ER luminal Ca2+ is sensed by the ER resident STIM proteins that respond with oligomerization and interaction with PM (PM) Orai/CRACM channels at ER-PM junctional sites activating Ca2+ influx. This form of Ca2+ entry is indirectly linked to Ins(1,4,5)P3 production, but direct regulation of the Orai channels and possibly STIM interaction with the PM by phosphoinositides has also been proposed. (B) Direct regulation of ion channel (and transporter) activities by PM phosphoinositides. Here the lipid directly interacts with some molecular component of the channel usually by electrostatic interaction involving positively charged regions of the channel facing the cytoplasm. Phosphoinositide levels can change as a result of PLC activation, or due to a shift in the balance of 5-phosphatase and PIP 5-kinase ctivities. Channels with the highest affinity to inositides may not respond to decreasing inositide levels if they tightly hold on to their bound lipid, therefore, the same lipid change can evoke a variety of activity changes depending on the lipid affinities of the channels. Potassium channels are also known to be sensitive to phosphoinositide changes and because they have significant impact on the membrane potential, they can indirectly affect Ca2+ entry by changing the electrochemical driving force of Ca2+. This is especially important for voltage-gated Ca2+ channels or for the inwardly rectifying ICRAC channels. (C) Ion channels are also moved around within the cells as a result of membrane trafficking. The synthesis and assembly of channels usually occures in the ER and the channels are glycosylated in the Golgi from where they are heading their final destination, the PM. It is now believed that most channels are not active within the internal membranes, although there are examples suggesting otherwise. PtdIns(4,5)P2 is present in the PM and channels and transporters that require this lipid for activity gain functionality only upon insertion in the PM. In the opposite process, active channels can be removed from the PM by various interanlization routes, some clathrin-dependent, some –independent. Internalized channles are moved into recycling compartments from where they can recycle back to the membrane or head to degradation. All of these trafficking events are regulated by phosphoinositides.

Text mining of the figure suggests these Homo sapiens genes: PLCD1, PLCD3, INPP5A, PLCG2, PLCG1, PLCB2, PLCB3, PLCZ1, PLCB4, PIKFYVE, INS, FOXM1, PLCE1, PLCD4, PLCB1
